PLIN3: innate immunity interactions
Curated in InnateDB. Organism: Homo sapiens.

- APP physically associates with PLIN3 (M6PRBP1) (physical association). protein array, PMID 21832049